Transcription factor: SNAI2 (snail family transcriptional repressor 2)
Species: Homo sapiens
Database: HTRIdb
Content: experimentally verified transcription factor binding to human genes, grouped by technique and paper

Electrophoretic Mobility Shift Assay, PMID 21109948 (1):
L1CAM
